Down-regulator of invasive growth 2 (DIG2, YDR480W, UniProt Q03373); also called Regulator of STE12 protein 2, Regulator of sterile twelve 2

Organism: Saccharomyces cerevisiae S288C
General function: negative regulation of transcription from RNA polymerase II promoter by pheromones
Specific function: DIG2 and DIG1 are negative regulators of the filamentation and pheromone induced mating program. DIG1 and DIG2 inhibit the transcriptional activity of STE12 by direct protein-protein interaction. DIG2 binds to the DNA binding domain (DBD) of STE12 and thus inhibits transcription when overexpressed.

Pathways:
Stress-activated signalling pathways: pheromone stress test 1 (PW012843); Stress-activated signalling pathways: starvation test 1 (PW003483)

Gene Ontology:
Function: Ste12p-Dig1p-Dig2p complex; negative regulation of transcription from RNA polymerase II promoter by pheromones; transcription factor binding; negative regulation of invasive growth in response to glucose limitation; negative regulation of pseudohyphal growth; nucleus